SYTC, synaptotagmin-3 (Arabidopsis thaliana)

Lipid-related gene in the LIPID MAPS Proteome Database (LMP011324). Gene ID 830301. UniProt Q7XA06.

Synonyms: ATSYTC; F21E1.140; F21E1_140; NTMC2T1.3; NTMC2TYPE1.3; synaptotagmin 3; SYT3; SYTC
Alternate names: synaptotagmin-3
Cofactor: Name=Ca(2+); Xref=ChEBI:CHEBI:29108; Evidence={ECO:0000250};
Function: May be involved in membrane trafficking. {ECO:0000250}.
Similarity: Belongs to the synaptotagmin family. {ECO:0000305}.
Similarity: Contains 2 C2 domains. {ECO:0000255 PROSITE- ProRule:PRU00041}.
Subcellular Location: Membrane {ECO:0000250}; Single-pass membrane protein {ECO:0000250}.
GO function: lipid binding (IEA); metal ion binding (IEA)
GO component: integral component of membrane (IEA)
Domains: C2 domain